Isoniazid and rifampicin-induced liver injury and the effects of natural medicinal ingredients: A review
Mechanisms of isoniazid and rifampicin-induced liver injury and the effects of natural medicinal ingredients: A review. Xiuping Zhuang, et al. Front Pharmacol. 2022;13:1037814. PMC9589499, F3

Schematic diagram of the molecular mechanisms of RFP-induced liver injury. Inhibition of FXR/SHP pathway promotes bile synthesis and activates PKC/ERK/JNK/p38 pathway to inhibit bile transport leading to cholestasis. Regulation of PERK/ATF4/CHOP and HMGB1/RAGE pathways to generate endoplasmic reticulum stress. RFP promotes hepatic fatty acid synthesis and absorption, respectively, by regulating hepatic fatty acid-related factors, resulting in the accumulation of hepatic lipids. Notes: RFP, rifampicin; FXR: farnesoid X receptor; SHP: small heterodimer partner; CYP7A1, cholesterol 7α hydroxylase; PKC, protein kinase C; ERK, extracellular signal-regulated kinases; JNK, c-jun N-terminal kinase; p38, p38 mitogen-activated protein kinases; AP-2, adaptin 2; GP78: E3 ubiquitin ligase; MRP2: multidrug resistance-associated protein 2; GRP78, glucose-regulated protein 78; HMGB1, high mobility group box 1 protein; RAGE: receptor for advanced glycation end products; PERK, protein kinase R-like endoplasmic reticulum kinase; ATF4, activating transcription factor 4; CHOP, C/EBP homologous protein; ERS, endoplasmic reticulum stress; NF-κB, nuclear factor-κB; FAS, fatty acid synthase; ACC, acetyl CoA carboxylase; SCD-1: stearoyl CoA desaturase 1; PXR: pregnane X receptor; PPAR-γ, peroxisome proliferator-activated receptor-γ; APOC3, apolipoprotein C-III, ACBP: acyl-CoA-binding protein; ThA, 3-ketoacyl-CoA thiolase A; ThB, 3-ketoacyl-CoA thiolase B; PLIN2, perilipin-2.

Text mining of the figure suggests these Homo sapiens genes: HMGB1, IL1B, ATF4, FAS, APOC3
Text mining of the figure suggests these Mus musculus genes: Hmgb1, Atf4, Fas, Acc, Apoc3
